TUBD1
Type: protein
Organism: Homo sapiens
Identifier: Q9UJT1
Protein name: Tubulin delta chain

Curated causal relations that act on it:
1. NUMA1 (Nuclear mitotic apparatus protein 1) up-regulates TUBD1 by binding.
  Evidence (PMID 11956313; Homo sapiens): Direct binding of numa to tubulin is mediated by a novel sequence motif in the tail domain that bundles and stabilizes microtubules.
2. KATNAL2 (Katanin p60 ATPase-containing subunit A-like 2) destabilizes TUBD1 by binding.
  Evidence (PMID 29136647; Mus musculus, testis): Here we show that KATNAL2 is critical for numerous aspects of this developmental process, including the initiation of the axoneme from the basal body, suppression of the spermatid centriole duplication cycle, sperm nuclear sculpting via the manchette, the attachment of the acrosome to the nucleus and the tethering of elongated spermatids to Sertoli cells via the tubulobulbar complex and ultimately sperm release via spermiation. KATNAL2 does not sever microtubules composed of α- and β-tubulin but does interact with δ- and ε-tubulin
3. vincaleukoblastine sulfate (chemical) down-regulates the activity of TUBD1 by chemical inhibition.
  Evidence (PMID 15579115; Homo sapiens): Tubulin binding molecules have generated considerable interest after the successful introduction of the taxanes into clinical oncology and the widespread use of the vinca alkaloids vincristine and vinblastine. These compounds inhibit cell mitosis by binding to the protein tubulin in the mitotic spindle and preventing polymerization into the MTs.